Regulon: T-box(Ile) regulon
Species: Clostridium perfringens ATCC 13124
Database: RegPrecise 3
Biological process: Amino acid metabolism
Effector: Ile-tRNA
Regulator family: RF00230
Regulog: T-box(Ile) - Clostridiaceae
Regulator type: RNA regulatory element
Size: 2 genes in 2 operons
Method: comparative genomics reconstruction; positions are relative to the first gene's start codon

Regulated operons:
- ileS. Element: TTTAAAGACTGTGAA... at -383 (score 76.1). Genes: ileS (CPF_2865): Isoleucyl-tRNA synthetase (EC 6.1.1.5).
- brnQ. Element: TAAATTCTATGAAGA... at -416 (score 114.6). Genes: brnQ (CPF_0392): Branched-chain amino acid transport system carrier protein.
